Drosophila signaling pathways that regulate humoral responses
The Drosophila melanogaster host model. Christina O. Igboin, et al. J Oral Microbiol. 2012;4:10.3402/jom.v4i0.10368. PMC3285217, F1

Drosophila signaling pathways that regulate humoral responses. The Toll pathway regulates the expression of genes in response to the detection of Gram-positive type PPG or fungal β-1-3-glucans or activation by some fungal and bacterial proteases. The Imd pathway regulates the expression of genes in response to the detection of Gram-negative type PPG. The JAK/STAT pathway regulates the expression of genes in response to Upd3 signaling by plasmatocytes. Mammalian homologs of pathway components are shown in blue. Negative regulators of the pathways are not shown.

Text mining of the figure suggests these Drosophila melanogaster genes: PGRP-SA, GNBP3, PGRP-SD, GNBP1, SPE, dap, imd, rip, Dredd, Myd88, Tab2, Dif, PGRP-LC
